MNXR117662: preflagellin peptidase

Reaction: a leader sequence (MNXM12094) + an archaeal flagellin (MNXM16144) = an archaeal preflagellin (MNXM16145) + H2O (WATER)
Not balanced or not checked.
EC numbers: 3.4.23.52 (preflagellin peptidase)

The same reaction in each source database:
- MetaCyc RXN-12619: an archaeal preflagellin + H2O => an archaeal flagellin + a leader sequence
- ModelSEED rxn23049 (preflagellin peptidase; FlaK; RXN-12619.c): H2O + Archaeal-Preflagellins = Archaeal-Flagellins + Leader-Sequences
